picolog
Homo sapiens, Comparative Toxicogenomics Database, MeSH C572555

Picolog results in increased expression of protein:
- F3 (PMID 25569083)
